isopiperitenone Delta-isomerase
Rhea reaction RHEA:21516

Enzyme classification: EC 5.3.3.11, isopiperitenone Delta-isomerase
Equation: isopiperitenone = piperitenone
Left side:
- isopiperitenone: CHEBI:50110; formula C10H14O, charge 0; SMILES C=C(C)C1CCC(C)=CC1=O
Right side:
- piperitenone: CHEBI:17304; formula C10H14O, charge 0; SMILES CC1=CC(=O)C(=C(C)C)CC1
Reaction SMILES (left to right): C=C(C)C1CCC(C)=CC1=O>>CC1=CC(=O)C(=C(C)C)CC1
Status: approved, chemically balanced.
Gene Ontology function: GO:0050008 isopiperitenone delta-isomerase activity
Cross-references: MetaCyc ISOPIPERITENONE-DELTA-ISOMERASE-RXN; KEGG R03782

Literature: PMID:3885858
